Pathway: glycolysis
Organism: Francisella tularensis subsp. holarctica (strain FTNF002-00 / FTA)

Class: Carbohydrate degradation

Sub-pathway: D-glyceraldehyde 3-phosphate and glycerone phosphate from D-glucose
Step 2 of 4: Glucose-6-phosphate isomerase, gene pgi (FTA_1561), UniProt A7NDI3, EC 5.3.1.9
  alpha-D-glucose 6-phosphate = beta-D-fructose 6-phosphate [RHEA:11816]
  Location: Cytoplasm
  Evidence for the pathway: by sequence model

Sub-pathway: D-glyceraldehyde 3-phosphate from glycerone phosphate
Step 1 of 1: Triosephosphate isomerase, gene tpiA (FTA_1886), UniProt A7NEF8, EC 5.3.1.1
  D-glyceraldehyde 3-phosphate = dihydroxyacetone phosphate [RHEA:18585]
  Location: Cytoplasm
  Evidence for the pathway: by sequence model

Sub-pathway: pyruvate from D-glyceraldehyde 3-phosphate
Step 2 of 5: Phosphoglycerate kinase, gene pgk (FTA_1210), UniProt A7NCI3, EC 2.7.2.3
  (2R)-3-phosphoglycerate + ATP = (2R)-3-phospho-glyceroyl phosphate + ADP [RHEA:14801]
  Location: Cytoplasm
  Evidence for the pathway: by sequence model
Step 3 of 5: 2,3-bisphosphoglycerate-independent phosphoglycerate mutase, gene gpmI (FTA_1575), UniProt A7NDJ7, EC 5.4.2.12
  (2R)-2-phosphoglycerate = (2R)-3-phosphoglycerate [RHEA:15901]
  Cofactors: Mn(2+)
  Evidence for the pathway: by sequence model
